SMK_box_riboswitch regulon
Lactobacillus reuteri JCM 1112, RegPrecise 3

Biological process: Methionine metabolism
Effector: S-adenosylmethionine
Regulator family: RF01767
Regulog: SMK_box_riboswitch - Lactobacillaceae
Regulator type: RNA regulatory element
Size: 1 genes in 1 operons
Method: comparative genomics reconstruction; positions are relative to the first gene's start codon

Regulated operons:
Operon metK
  Element: TTCTCGTTATAAAGC... at -111 (score 60.1)
  metK (LAR_1229): S-adenosylmethionine synthetase (EC 2.5.1.6)
